Caption: Metabolic pathway of ApAP leading to hepatotoxic byproducts in overdoses.[ 14 , 15 ]
Paper: Computational Insights into the Structural Basis for Reduced Hepatotoxicity of Novel Nonopioid Analgesics. Claire Coderch, et al. ChemMedChem. 2025 Oct 21;20(22). PMC12640669, S1
Pathway figure: Metabolic pathway of ApAP leading to hepatotoxic byproducts in overdoses
